Equation: cyclic ADP-beta-D-ribose + H2O = 1-(5-phospho-beta-D-ribosyl)-5'-AMP + 2 H(+)
Left side:
- cyclic ADP-beta-D-ribose [cyclic ADP-β-D-ribose(2−)]: CHEBI:73672; formula C15H19N5O13P2, charge -2; SMILES N=c1c2ncn3c2ncn1[C@@H]1O[C@H](COP(=O)([O-])OP(=O)([O-])OC[C@H]2O[C@@H]3[C@H](O)[C@@H]2O)[C@@H](O)[C@H]1O
- H2O [water]: CHEBI:15377; formula H2O, charge 0; SMILES O
Right side:
- 1-(5-phospho-beta-D-ribosyl)-5'-AMP [1-(5-phosphonato-β-D-ribosyl)-5'-AMP(4−)]: CHEBI:59457; formula C15H19N5O14P2, charge -4; SMILES N=c1c2ncn([C@@H]3O[C@H](COP(=O)([O-])[O-])[C@@H](O)[C@H]3O)c2ncn1[C@@H]1O[C@H](COP(=O)([O-])[O-])[C@@H](O)[C@H]1O
- 2 x H(+) [hydron]: CHEBI:15378; formula H, charge 1; SMILES [H+]
Reaction SMILES (left to right): N=C1C2=C3N=CN1[C@@H]1O[C@H](COP(=O)([O-])OP(=O)([O-])OC[C@H]4O[C@H]([C@H](O)[C@@H]4O)N3C=N2)[C@@H](O)[C@H]1O.[H]O[H]>>N=C1C2=C(/N=C\N1[C@@H]1O[C@H](COP(=O)([O-])[O-])[C@@H](O)[C@H]1O)N([C@@H]1O[C@H](COP(=O)([O-])[O-])[C@@H](O)[C@H]1O)C=N2.[H+].[H+]
Status: approved, chemically balanced.

Enzymes curated in Swiss-Prot (4 proteins, 4 organisms):
- Homo sapiens (Human): ADPRM (Q3LIE5; experimental; PMID:25692488)
- Rattus norvegicus (Rat): Adprm (Q5M886; experimental; PMID:19379742)
- Bos taurus (Bovine): ADPRM (A7YY53; by similarity)
- Mus musculus (Mouse): Adprm (Q99KS6; by similarity)

Literature: PMID:19379742, PMID:25692488

Enzyme classification: EC 3.6.1.53, Mn(2+)-dependent ADP-ribose/CDP-alcohol diphosphatase
Cross-references: MetaCyc RXN-19504
Rhea entry RHEA:86799.
